A biochemical reaction

Equation:
Prenyl-L-cysteine + Oxygen + H2O <=> Prenal + L-Cysteine + Hydrogen peroxide

Compounds:
- H2O (C00001, H2O)
- Oxygen (C00007, O2)
- Hydrogen peroxide (C00027, H2O2)
- L-Cysteine (C00097, C3H7NO2S)
- Prenyl-L-cysteine (C06751, C3H7NO2S(C5H8)n)
- Prenal (C15604, C5H8O(C5H8)n-1)

Substrate-product pairs:
- L-Cysteine / Prenyl-L-cysteine (RC00069)
- Prenyl-L-cysteine / Prenal (RC02012)
- Oxygen / Hydrogen peroxide (RC02755)

The reaction described above: S-prenyl-L-cysteine:oxygen oxidoreductase
KEGG reaction R07360

Enzymes:
- 4.4.1.19 phosphosulfolactate synthase (EC 1.8.3.5)

Cross-references:
- RHEA: 53895
